Pathway figure: The inferred regulatory network of the anthocyanin biosynthetic pathway in the chrysanthemum
Paper: Ectopic Expression of Multiple Chrysanthemum (Chrysanthemum × morifolium) R2R3-MYB Transcription Factor Genes Regulates Anthocyanin Accumulation in Tobacco. Yan Hong, et al. Genes (Basel). 2019 Oct;10(10):777. PMC6826627, Figure 5

Caption: The inferred regulatory network of the anthocyanin biosynthetic pathway in the chrysanthemum. CmMYB4 and CmMYB5 negatively (marked by green with dashed line) regulate the expression of structural genes CmCHS, CmF3H, CmDFR, and CmANS, and correspondingly suppress the biosynthesis and accumulation of anthocyanins in the chrysanthemum capitulum. On the contrary, the expressions of CmCHS, CmCHI, CmF3H, CmDFR, and CmANS are positively regulated by CmMYB6 and CmMYB7 (marked by red with full line) and therefore promote the biosynthesis and accumulation of anthocyanins.
